Proposed mechanism by which HAE improves lactation
The Aqueous Extract of Hemerocallis citrina Baroni Improves the Lactation-Promoting Effect in Bovine Mammary Epithelial Cells through the PI3K-AKT Signaling Pathway. Jiaxu Chen, et al. Foods. 2024 Sep;13(17). PMC11395325, F7

Proposed mechanism by which HAE improves lactation. The arrows indicate the direction of signal transduction or molecular interactions. Solid arrows represent activation or stimulation of downstream molecules or pathways. Dashed lines with a bar at the end indicate inhibition or suppression of downstream targets

Candidate Homo sapiens genes, from OCR of the figure and alias matching: PTEN, FAS, TSC1, DEPTOR
